Pathway: L-proline degradation into L-glutamate
Organism: Bacillus cereus (strain ATCC 10987 / NRS 248)

Class: Amino-acid degradation

Sub-pathway: L-glutamate from L-proline
Step 2 of 2: 1-pyrroline-5-carboxylate dehydrogenase, gene rocA (BCE_0338), UniProt P62028, EC 1.2.1.88
  L-glutamate 5-semialdehyde + NAD(+) + H2O = L-glutamate + NADH + 2 H(+) [RHEA:30235]
  Function: Oxidizes L-glutamate 5-semialdehyde (the open-chain tautomer of 1-pyrroline-5-carboxylate/P5C) to L-glutamate in the second step of proline degradation.
  Evidence for the pathway: by sequence model
